Organism: Cupriavidus taiwanensis (strain DSM 17343 / BCRC 17206 / CCUG 44338 / CIP 107171 / LMG 19424 / R1) (Ralstonia taiwanensis (strain LMG 19424))

Member: S-adenosylmethionine:tRNA ribosyltransferase-isomerase, gene queA (RALTA_A2587), UniProt B3R6J3, EC 2.4.99.17
  7-aminomethyl-7-carbaguanosine(34) in tRNA + S-adenosyl-L-methionine = epoxyqueuosine(34) in tRNA + adenine + L-methionine + 2 H(+) [RHEA:32155]
  Location: Cytoplasm
  Evidence for the pathway: by sequence model
Member: NADPH-dependent 7-cyano-7-deazaguanine reductase, gene queF (RALTA_A0368), UniProt B2AGY8, EC 1.7.1.13
  7-aminomethyl-7-carbaguanine + 2 NADP(+) = 7-cyano-7-carbaguanine + 2 NADPH + 3 H(+) [RHEA:13409]
  Location: Cytoplasm
  Function: Catalyzes the NADPH-dependent reduction of 7-cyano-7-deazaguanine (preQ0) to 7-aminomethyl-7-deazaguanine (preQ1).
  Evidence for the pathway: by sequence model
Member: Queuine tRNA-ribosyltransferase, gene tgt (RALTA_A2588), UniProt B3R6J4, EC 2.4.2.29
  7-aminomethyl-7-carbaguanine + guanosine(34) in tRNA = 7-aminomethyl-7-carbaguanosine(34) in tRNA + guanine [RHEA:24104]
  Cofactors: Zn(2+)
  Evidence for the pathway: by sequence model

Pathway: tRNA-queuosine biosynthesis (trna modification) in Cupriavidus taiwanensis (strain DSM 17343 / BCRC 17206 / CCUG 44338 / CIP 107171 / LMG 19424 / R1) (Ralstonia taiwanensis (strain LMG 19424)).
